Ortholog: contactin associated protein-like 5
KEGG ortholog K24338
Symbol: CNTNAP5

## Genes in model organisms
* Homo sapiens (human): CNTNAP5
* Rattus norvegicus (rat): Cntnap5a, Cntnap5c, Cntnap5b, Cntnap5bl1
